DET1 (Homo sapiens): relations recorded in Comparative Toxicogenomics Database

DET1 is affected by (-)-epigallocatechin 3-gallate [PMID 22079256]; 2-methylcholine [PMID 21179406]; 5-aza-2'-deoxycytidine [PMID 23300844]; Aflatoxin B2 alpha [PMID 30157460]; Arsenic [PMID 32525701]; acrolein [PMID 32699268]; alpha-pinene [PMID 32699268]; atrazine [PMID 22378314]; benzo[a]pyrene [PMID 22316170, 26238291, 27901495, 30157460]; benzo[e]pyrene [PMID 30157460]; bisphenol A [PMID 25047013]; cisplatin [PMID 23300844]; cobalt dichloride [PMID 19376846]; copper(II) sulfate [PMID 19549813]; cyclosporin A [PMID 25562108, 27989131]; fulvestrant [PMID 31601247]; hydrogen peroxide [PMID 20044591]; lead(0) [PMID 19921347]; methapyrilene [PMID 30157460]; methylmercury chloride [PMID 28001369]; ozone [PMID 32699268]; potassium chromate [PMID 22079256]; silicon dioxide [PMID 25351596]; trichostatin A [PMID 24935251]; urethane [PMID 28818685].
DET1 is affected by volatile organic compound [PMID 32699268].